heptosyl-kdo2-lipidA (cpd15485) in ModelSEED biochemistry

formula C117H208N2O45P2, charge -6, mass 2424.0; SMILES CCCCCCCCCCCCCC(=O)O[C@H](CCCCCCCCCCC)CC(=O)O[C@@H]1[C@@H](NC(=O)C[C@@H](CCCCCCCCCCC)OC(=O)CCCCCCCCCCC)[C@H](OC[C@H]2O[C@H](OP(=O)([O-])[O-])[C@H](NC(=O)C[C@H](O)CCCCCCCCCCC)[C@@H](OC(=O)C[C@H](O)CCCCCCCCCCC)[C@@H]2O)O[C@H](CO[C@]2(C(=O)[O-])C[C@@H](O[C@]3(C(=O)[O-])C[C@@H](O)[C@@H](O)[C@@H]([C@H](O)CO)O3)[C@@H](O[C@H]3O[C@H]([C@@H](O)CO)[C@@H](O)[C@H](O)[C@@H]3O)[C@@H]([C@H](O)CO)O2)[C@H]1OP(=O)([O-])[O-]; InChIKey HPDZKCJEWNZSML-YOZKHJKSSA-H

Synonyms: L-alpha-D-Hep-(1->5)-[alpha-Kdo-(2->4)]-alpha-Kdo-(2->6)-lipid A; L-alpha-D-Hep-(1->5)-[alpha-Kdo-(2->4)]-alpha-Kdo-(2->6)-lipid A (E. coli); L-alpha-D-Hep-(1->5)-[alpha-Kdo-(2->4)]-alpha-Kdo-(2->6)-lipid A hexaanion; L-alpha-D-Hep-(1->5)-[alpha-Kdo-(2->4)]-alpha-Kdo-(2->6)-lipid A(6-); Rd2 LPS; alpha-Hep-(1->5)-[alpha-Kdo-(2->4)]-alpha-Kdo-(2->6)-lipid A (E. coli); heptosyl-(KDO)2-lipid A hexaanion; heptosyl-Kdo2-lipid A

MetaCyc CPD0-929; ChEBI 61502; BiGG hlipa

Formed in:
- kdo2-lipid a + ADP-L-glycero-D-manno-heptose <=> ADP + H+ + heptosyl-kdo2-lipidA (rxn08710, EC 2.4.-.-)
Consumed in:
- ADP-L-glycero-D-manno-heptose + heptosyl-kdo2-lipidA <=> ADP + H+ + heptosyl-heptosyl-kdo2-lipidA (rxn08711, EC 2.-.-.-)
- ADP-L-glycero-D-manno-heptose + heptosyl-kdo2-lipidA => ADP + H+ + L-alpha-D-Hep-(1->3)-L-alpha-D-Hep-(1->5)-[alpha-Kdo-(2->4)]-alpha-Kdo-(2->6)-lipid A (rxn49829)